Pathway: 1,6-anhydro-N-acetylmuramate degradation
Organism: Ruegeria sp. (strain TM1040) (Silicibacter sp.)

Class: Amino-sugar metabolism

Member: Anhydro-N-acetylmuramic acid kinase, gene anmK (TM1040_0924), UniProt Q1GI59, EC 2.7.1.170
  1,6-anhydro-N-acetyl-beta-muramate + ATP + H2O = N-acetyl-D-muramate 6-phosphate + ADP + H(+) [RHEA:24952]
  Evidence for the pathway: by sequence model
